MNXR142707: CDPdiacylglycerolsn glycerol 3 phosphate 3 phosphatidyltransferase

Reaction: 100 CMP (MNXM1103302) + Phosphatidylglycerophosphate B subtilis (MNXM165072) = CDPdiacylglycerol B subtilis (MNXM163773) + 100 sn-glycerol 3-phosphate (MNXM66)
Not balanced or not checked.

The same reaction in each source database:
- BiGG CDGPT_BS (CDPdiacylglycerolsn glycerol 3 phosphate 3 phosphatidyltransferase): CMP C9H12N3O8P + H+ + 0.01 Phosphatidylglycerophosphate  B subtilis  C3736H7172O1300P200 = Glycerol 3-phosphate + 0.01 CDPdiacylglycerol  B subtilis  C4336H7772N300O1500P200
